Relations of Homo sapiens PUM1 in Comparative Toxicogenomics Database, through Pathway Commons
This database curates links between chemicals and genes. Its gene-to-gene pairs are inferred by rule, often only because both genes are linked to the same chemical, so the cited papers may not show a direct effect.

PUM1 has its state changed by OGA.
PUM1 is affected by 5-fluorouracil [PMID 16584549]; Arsenic [PMID 25304211]; FR900359 [PMID 37730182]; aflatoxin B1 [PMID 27153756, 30157460]; all-trans-retinoic acid [PMID 15498508]; aristolochic acid A [PMID 33212167]; benzo[a]pyrene diol epoxide I [PMID 19150397, 37326964]; caffeine [PMID 35688186]; coumarin [PMID 35688186]; cyclosporin A [PMID 25562108]; disodium selenite [PMID 18175754]; enzyme inhibitor [PMID 23301498]; formaldehyde [PMID 20655997]; hydralazine [PMID 17183730]; ivermectin [PMID 32959892]; ribonucleotide; sodium arsenite [PMID 33939924]; tamibarotene [PMID 15498508]; uranium atom [PMID 15672453]; urethane [PMID 28818685]; valproic acid [PMID 17183730, 23179753, 25979313, 29154799].
PUM1 is in a complex with CAPRIN1.